Reactions and enzymes of one metabolic pathway
1. [glycerolipid]-linoleate + dioxygen + ferrocytochrome b5 + H+ = [glycerolipid]-alpha-eleostearate + H2O + ferricytochrome b5
   enzyme: DELTA12 acyl-lipid conjugase (11E,13E-forming) (EC 1.14.19.33)
   note: natural substrates, protein
   ids: MetaCyc RXN-8413
Gene names in square brackets are Swiss-Prot proteins with that EC number.

Pathway: alpha-eleostearate biosynthesis (MetaCyc pathway; reactions matched in BKMS-react)